MNXR136351: fatty-acid--CoA ligase (anteiso-C17:0)

Reaction: diphosphate (MNXM11) + AMP (MNXM728294) + Anteiso-C17:0 CoA (MNXM8305) = ATP (MNXM3) + fa12 (MNXM4587) + CoA (MNXM727276)
Not balanced or not checked.
EC numbers: 6.2.1.3 (long-chain-fatty-acid--CoA ligase)

The same reaction in each source database:
- ModelSEED rxn10408 (fatty-acid--CoA ligase (anteiso-C17:0); FACOAL170(anteiso)): ATP + CoA + fa12 = PPi + AMP + Anteiso-C17:0 CoA
